Embden-Meyerhoff pathway, gluconeogenic pathway, and TCA cycle
A Salmonella enterica Serovar Typhimurium Succinate Dehydrogenase/Fumarate Reductase Double Mutant Is Avirulent and Immunogenic in BALB/c Mice  . Regino Mercado-Lubo, et al. Infect Immun. 2008 Mar;76(3):1128-1134. PMC2258826, F1

Embden-Meyerhoff pathway, gluconeogenic pathway, and TCA cycle. Arrows indicate the physiological directions of the reactions. Genes encoding the enzymes for each reaction are listed beside each reaction.

Automatic matches of the figure's words to Homo sapiens gene names (unchecked): FADD, ASPA, FBP1
